Candidate Homo sapiens genes, from OCR of the figure and alias matching: CDH1, MIR622, KRAS, EZH2, CXCR4
Candidate Mus musculus genes, from OCR of the figure and alias matching: Cdh1, ap, Apk, Kras, Ezh2, Cxcr4

Caption: Important tumor suppressive miRNAs and their impact on cancer cells. MiRNAs let-7, miR-622 and miR-26a are downregulated during tumor development in both melanoma and HCC (and also many other cancer types) (indicated by red arrows), thereby influencing major target genes and according cellular pathways. Downregulation of let-7 induces de-repression of integrin β3 promoting cancer cell migration and invasion []. It further releases cell cycle promoting cyclins and CDKs [] and inhibits the cell cycle inhibitor p16 []. Low expression of let-7 interferes with apoptosis via induction of the antiapoptotic protein BCL-XL []. Furthermore, cancer associated downregulation of let-7 results in reduced oxidative phosphorylation, glycolysis and production of ROS []. Downregulation of miR-622 results in an increase of its target KRAS [,]. KRAS can also interfere with the apoptosis pathway via upregulation of BCL-XL []. MiR-622 downregulation also unreleases its target CXCR4 which mediates migration of tumor cells []. Further, low miR-622 expression induces de-repression of MAP4K4 promoting epithelial to mesenchymal transition (EMT) and invasiveness [,]. Low levels of miR-26a in tumor cells lead to increased integrin α5 expression and reduced E-cadherin expression inducing EMT [,,]. It further induces the release of anti-apoptotic SODD []. Moreover, both mir-622 and miR-26a are suppressed by EZH2 in tumor cells [,,]. Simultaneously, decreased miR-26a expression releases its target EZH2, creating a regulatory feedback loop [,,,].
Paper: Dissimilar Appearances Are Deceptive–Common microRNAs and Therapeutic Strategies in Liver Cancer and Melanoma. Lisa Linck-Paulus, et al. Cells. 2020 Jan;9(1):114. PMC7017070, F3
Pathway figure: Important tumor suppressive miRNAs and their impact on cancer cells
